L-threonine biosynthesis in Xanthomonas campestris pv. campestris (strain 8004)

Class: Amino-acid biosynthesis

Sub-pathway: L-threonine from L-aspartate
Step 4 of 5: Homoserine kinase, gene thrB (XC_2388), UniProt Q4UU32, EC 2.7.1.39
  L-homoserine + ATP = O-phospho-L-homoserine + ADP + H(+) [RHEA:13985]
  Location: Cytoplasm
  Function: Catalyzes the ATP-dependent phosphorylation of L-homoserine to L-homoserine phosphate.
  Evidence for the pathway: by sequence model
